MNXR137215: 3-hydroxyacyl-[acyl-carrier-protein] dehydrase

Reaction: 3-hydroxydecanoyl-acp (MNXM10025) = trans-Dec-2-enoyl-[acp] (MNXM733433) + H2O (WATER)
Not balanced or not checked.
Compounds:
- 3-hydroxydecanoyl-acp (MNXM10025; seedM:cpd16855)
- trans-Dec-2-enoyl-[acp] (MNXM733433; chebi:10724), C10H17OS*, charge 0, SMILES [*]SC(=O)/C=C/CCCCCCC
- H2O (WATER; mnx:WATER), H2O, charge 0, SMILES [H]O[H]

The same reaction in each source database:
- ModelSEED rxn12930 (3-hydroxyacyl-[acyl-carrier-protein] dehydrase; 3-hydroxyacyl-thioester dehydratase; FAS1_4_1): 3-hydroxydecanoyl-acp = H2O + (2E)-Decenoyl-[acp]
- ModelSEED rxn39063 (3-hydroxyacyl-thioester dehydratase; 3-hydroxyacyl-[acyl-carrier-protein] dehydrase; HTD2_4): 3-hydroxydecanoyl-acp = H2O + (2E)-Decenoyl-[acp]
